2,4-dichlorotoluene degradation

Organisms with evidence: Cupriavidus sp. PS12
Source: MetaCyc
The source copy stores no step order; order and directions below are inferred from shared metabolites.

Identifier: PWY-6190
Pathway class: Dichlorotoluene Degradation
Expected taxonomic range: Bacteria

Reactions in order:
1. 2,4-dichlorotoluene + oxygen + NADH + H+ => (1R,2S)-4,6-dichloro-3-methylcyclohexa-3,5-diene-1,2-diol + NAD+ (EC 1.14.12.26; RXN-10090)
   enzyme: 2,4-dichlorotoluene dioxygenase [Cupriavidus sp. PS12], encoded by tecA2 (O24677) + tecA1 (O24676) + tecA3 (O24678) + tecA4 (O24679)
2. (1R,2S)-4,6-dichloro-3-methylcyclohexa-3,5-diene-1,2-diol + NAD+ => 4,6-dichloro-3-methylcatechol + NADH + H+ (EC 1.3.1.119; RXN-10093)
   enzyme: 2,4-dichlorotoluene dihydrodiol dehydrogenase [Cupriavidus sp. PS12], encoded by tecB (O69264)
3. 4,6-dichloro-3-methylcatechol + oxygen => 3,5-dichloro-2-methyl-muconate + 2 H+ (EC 1.13.11.-; RXN-10096)
   enzyme: 4,6-dichloro-3-methylcatechol 1,2-dioxygenase, gene not recorded (protein chlorocatechol 1,2-dioxygenase subunit)
4. H+ + 3,5-dichloro-2-methyl-muconate <=> 3,5-dichloro-2-methyl-muconolactone (EC 5.5.1.7; RXN-10099)
   enzyme: 3,5-dichloro-2-methyl-muconate cycloisomerase, gene not recorded (protein chloromuconate cycloisomerase subunit)
5. 3,5-dichloro-2-methyl-muconolactone => 3-chloro-2-methyl-dienelactone + chloride + H+ (EC 4.5.1.-; RXN-10101; spontaneous)
6. 3-chloro-2-methyl-dienelactone + H2O => 3-chloro-2-methyl-maleylacetate + H+ (RXN-10107)
   enzyme: 3-chloro-2-methyl-dienelactone hydrolase, gene not recorded
7. 3,5-dichloro-2-methyl-muconate + H+ <=> 2-(2,4-dichloro-5-oxofuran-2-yl)propanoate (EC 5.5.1.7; RXN-10100)
   enzyme: 3,5-dichloro-2-methyl-muconate cycloisomerase, gene not recorded (protein chloromuconate cycloisomerase subunit)
   follows step 3
8. 2-(2,4-dichloro-5-oxofuran-2-yl)propanoate => 2-chloro-5-methyl-dienelactone + chloride + H+ (RXN-17090; spontaneous)
9. 2-chloro-5-methyl-dienelactone + H2O => 2-chloro-5-methyl-maleylacetate + H+ (EC 3.1.1.-; RXN-10106)
   enzyme: 2-chloro-5-methyl-dienelactone hydrolase, gene not recorded

Genes (5): tecA2, tecA1, tecA3, tecA4, tecB
